EC 1.8.98.2: sulfiredoxin

Other names: peroxiredoxin-(S-hydroxy-S-oxocysteine) reductase
Class: Oxidoreductases (EC 1.-.-.-) > Acting on a sulfur group of donors (EC 1.8.-.-) > With other, known, acceptors (EC 1.8.98.-)
Reaction catalysed:
- S-hydroxy-S-oxy-L-cysteinyl-[peroxiredoxin] + [protein]-dithiol + ATP = S-hydroxy-L-cysteinyl-[peroxiredoxin] + [protein]-disulfide + ADP + phosphate
Rhea reactions: S-hydroxy-S-oxy-L-cysteinyl-[peroxiredoxin] + [protein]-dithiol + ATP = S-hydroxy-L-cysteinyl-[peroxiredoxin] + [protein]-disulfide + ADP + phosphate (RHEA:17545)
Comments:
- In the course of the reaction of EC 1.11.1.15, its cysteine residue is alternately oxidized to the sulfenic acid, S-hydroxycysteine, and reduced back to cysteine.
- Occasionally the S-hydroxycysteine residue is further oxidized to the sulfinic acid S-hydroxy-S-oxocysteine, thereby inactivating the enzyme.
- The reductase provides a mechanism for regenerating the active form of peroxiredoxin, i.e. the peroxiredoxin-(S-hydroxycysteine) form.
- Apparently the reductase first catalyzes the phosphorylation of the -S(O)-OH group by ATP to give -S(O)-O-P, which is attached to the peroxiredoxin by a cysteine residue, forming an -S(O)-S- link between the two enzymes.
- Attack by a thiol splits this bond, leaving the peroxiredoxin as the sulfenic acid and the reductase as the thiol.
Cofactors recorded on its proteins: Mg(2+) (3)

Swiss-Prot proteins (6 in 6 organisms):
- Arabidopsis thaliana (Mouse-ear cress): SRX (Q8GY89)
- Drosophila melanogaster (Fruit fly): Srx (Q9VX10)
- Homo sapiens (Human): SRXN1 (Q9BYN0)
- Mus musculus (Mouse): Srxn1 (Q9D975)
- Saccharomyces cerevisiae (strain ATCC 204508 / S288c) (Baker's yeast): SRX1 (P36077)
- Schizosaccharomyces pombe (strain 972 / ATCC 24843) (Fission yeast): srx1 (Q9URV9)
